Pathway figure: Study on Dihydromyricetin Improving Aflatoxin Induced Liver Injury Based on Network Pharmacology and Molecular Docking
Paper: Study on Dihydromyricetin Improving Aflatoxin Induced Liver Injury Based on Network Pharmacology and Molecular Docking. Xiaoying Zhu, et al. Toxics. 2023 Sep;11(9):760. PMC10535947, F3

Caption: Binding affinity of genes to their compounds and prediction of which related signalling pathways (A) HIF1A (19). (B) SRC (19). (C) CASP3 (22). (D) VEGFA (19). Docking complexes are indicated where genes have a strong binding affinity to their compounds. (E) VEGF signalling pathway. (F)TNF signalling pathway. (G) P13K -AKT signalling pathway. (H) NF-κB signalling pathway.
